RHEA:34339: (22R)-hydroxycholesterol + 2 reduced [adrenodoxin] + O2 + 2 H(+) = (20R,22R)-20,22-dihydroxycholesterol + 2 oxidized [adrenodoxin] + H2O

Left side:
- (22R)-hydroxycholesterol [(22R)-22-hydroxycholesterol]: CHEBI:67237; formula C27H46O2, charge 0; SMILES CC(C)CC[C@@H](O)[C@@H](C)[C@H]1CC[C@H]2[C@@H]3CC=C4C[C@@H](O)CC[C@]4(C)[C@H]3CC[C@]12C
- O2 [dioxygen]: CHEBI:15379; formula O2, charge 0; SMILES O=O
- 2 x reduced [adrenodoxin]: GENERIC:9998; reactive part [2Fe-2S](1+) (CHEBI:33738)
- 2 x H(+) [hydron]: CHEBI:15378; formula H, charge 1; SMILES [H+]
Right side:
- (20R,22R)-20,22-dihydroxycholesterol: CHEBI:1294; formula C27H46O3, charge 0; SMILES CC(C)CC[C@@H](O)[C@](C)(O)[C@H]1CC[C@H]2[C@@H]3CC=C4C[C@@H](O)CC[C@]4(C)[C@H]3CC[C@]12C
- H2O [water]: CHEBI:15377; formula H2O, charge 0; SMILES O
- 2 x oxidized [adrenodoxin]: GENERIC:9999; reactive part [2Fe-2S](2+) (CHEBI:33737)
Reaction SMILES (left to right): [H][C@@]12C/C=C3/C[C@@H](O)CC[C@]3(C)[C@@]1([H])CC[C@@]1(C)[C@@]2([H])CC[C@]1([H])[C@H](C)[C@H](O)CCC(C)C.S1[Fe]S[Fe+]1.S1[Fe]S[Fe+]1.O=O.[H+].[H+]>>[H][C@@]12CC=C3C[C@@H](O)CC[C@]3(C)[C@@]1([H])CC[C@@]1(C)[C@@]2([H])CC[C@]1([H])[C@@](C)(O)[C@H](O)CCC(C)C.S1[Fe+]S[Fe+]1.S1[Fe+]S[Fe+]1.[H]O[H]
Status: approved, chemically balanced.
Cross-references: MetaCyc RXN66-338; KEGG R04855
Comment: RHEA:34339 part of RHEA:35739

Enzymes curated in Swiss-Prot (11 proteins, 11 organisms):
- Bos taurus (Bovine): CYP11A1, Cholesterol side-chain cleavage enzyme, mitochondrial (P00189; physiological direction left-to-right; experimental; PMID:11412116)
- Homo sapiens (Human): CYP11A1, Cholesterol side-chain cleavage enzyme, mitochondrial (P05108; physiological direction left-to-right; experimental; PMID:21636783)
- Capra hircus (Goat): CYP11A1, Cholesterol side-chain cleavage enzyme, mitochondrial (P79153; physiological direction left-to-right; by similarity)
- Equus caballus (Horse): CYP11A1, Cholesterol side-chain cleavage enzyme, mitochondrial (O46515; physiological direction left-to-right; by similarity)
- Macaca fascicularis (Crab-eating macaque) (Cynomolgus monkey): CYP11A1, Cholesterol side-chain cleavage enzyme, mitochondrial (Q2XV99; physiological direction left-to-right; by similarity)
- Mesocricetus auratus (Golden hamster): CYP11A1, Cholesterol side-chain cleavage enzyme, mitochondrial (Q9EPT4; physiological direction left-to-right; by similarity)
- Mus musculus (Mouse): Cyp11a1, Cholesterol side-chain cleavage enzyme, mitochondrial (Q9QZ82; physiological direction left-to-right; by similarity)
- Oryctolagus cuniculus (Rabbit): CYP11A1, Cholesterol side-chain cleavage enzyme, mitochondrial (Q28827; physiological direction left-to-right; by similarity)
- Ovis aries (Sheep): CYP11A1, Cholesterol side-chain cleavage enzyme, mitochondrial (P79202; by similarity)
- Rattus norvegicus (Rat): Cyp11a1, Cholesterol side-chain cleavage enzyme, mitochondrial (P14137; physiological direction left-to-right; by similarity)
- Sus scrofa (Pig): CYP11A1, Cholesterol side-chain cleavage enzyme, mitochondrial (P10612; physiological direction left-to-right; by similarity)

Literature: PMID:21159775, PMID:21636783, PMID:1238395, PMID:3011431, PMID:7217084
